Pseudouridylate synthase 7 homolog (gene PUS7, UniProt Q96PZ0, HMDBP09196, locus 7q22.3)

Organism: Homo sapiens
Type: enzyme
EC: 5.4.99.-
Location: Cytoplasmic
General function: Involved in RNA binding
Specific function: tRNA uridine = tRNA pseudouridine
Domains: TruD (PF01142)

Associated metabolites
Pseudouridine

Gene Ontology
Function: binding; catalytic activity; nucleic acid binding; isomerase activity; intramolecular transferase activity; rna binding; pseudouridine synthase activity
Process: metabolic process; macromolecule metabolic process; cellular macromolecule metabolic process; rna metabolic process; rna modification; pseudouridine synthesis

References
PMID 14702039, PMID 15489334, PMID 19608861, PMID 19690332, PMID 19413330, PMID 12853948, PMID 11572484